L-histidine degradation into L-glutamate in Corynebacterium efficiens (strain DSM 44549 / YS-314 / AJ 12310 / JCM 11189 / NBRC 100395)

Class: Amino-acid degradation

Sub-pathway: L-glutamate from N-formimidoyl-L-glutamate (hydrolase route)
Step 1 of 1: Formimidoylglutamase, gene hutG (CE1257), UniProt Q8FQ76, EC 3.5.3.8
  N-formimidoyl-L-glutamate + H2O = formamide + L-glutamate [RHEA:22492]
  Cofactors: Mn(2+)
  Evidence for the pathway: by sequence model
